EC 1.6.3.1: NAD(P)H oxidase (H2O2-forming) (BRENDA) (part 11 of 14)
Variants in Rattus norvegicus: medicine (mRNA for the NAD(P)H oxidase subunits NOX1, NOX2, NOX4, p47phox, and p22phox is present in both celiac ganglion and dorsal root ganglion, mRNA for NOX4 is significantly higher in celiac ganglion than in dorsal root ganglion. Catalytic subunit p22phox mRNA and protein expression is greater in celiac ganglion of hypertensive rats but not in dorsal root ganglion. Subunit p47phox mRNA and protein, as well as Rac-1protein, are significantly decreased in hypertensive dorsal root ganglion but not in celiac ganglion. Subunit p47phox is translocated from cytoplasm to membrane in hypertensive celiac ganglion but not in hypertensive dorsal root ganglion) [Cao 2007]
Subunits in Rattus norvegicus: x * 53000, deglycosylated enzyme, SDS-PAGE [Matsumoto 2014]; x * 65000, glycosylated enzyme, SDS-PAGE [Matsumoto 2014]
Cloning in Rattus norvegicus: expressed in HEK-293 cells [Matsumoto 2014]
Application in Rattus norvegicus: medicine (TNF-alpha activates enzyme, resulting in an increase in intracellular H2O2 that stimulates Ca2+ sparks and transient Kca currents, leading to a reduction in global concentration of Ca2+ and vasodilation) [Cheranov 2006]; medicine (proliferation of microglial cells induced by fibrillar beta-amyloid peptide Abeta1-40 is mediated both by microglial release of TNF-alpha and by production of hydrogen peroxide by enzyme. TNF-alpha and enzyme, and its products, are potential targets to prevent Abeta-induced inflammatory neurodegeneration) [Jekabsone 2006]; medicine (salt sensitivity in the salt-sensitive rat is associated with upregulations of the intrarenal angiotensin system, reactive oxygen species-generating and proinflammatory/profibrotic proteins and an inability to raise antioxidant enzymes and maximally suppress plasma renin activity in response to high salt intake) [Chandramohan 2008]; medicine (angiotensin-(1-7) decreases the elevated levels of renal NADPH oxidase activity and attenuates the activation of subunit NOX-4 gene expression in the diabetic hypertensive kidney. Angiotensin-(1-7) treatment increases sodium excretion but does not affect mean arterial pressure in diabetic hypertensive rats. The significant increase in urinary protein in the diabetic compared to control hypertensive rat is reduced by angiotensin-(1-). Angiotensin-(1-7) treatment also attenuates the diabetes-induced increase in renal vascular responsiveness to endothelin-1, norepinephrine, and angiotensin II in hypertensive rats, but significantly increases the vasodilation of the renal artery of hypertensive and diabetic hypertensive rats to the vasodilator agonists) [Benter 2008]; medicine (water-soluble components of cigarette smoke activate the vascular NAD(P)H oxidase. NAD(P)H oxidase-derived H2O2 activates NF-kappaB, leading to proinflammatory alterations in vascular phenotype, which likely promotes development of atherosclerosis) [Orosz 2007]; medicine (intravitreal injections of angiotensin II can result in retinal leukostasis, which appears to be mediated via increasing superoxide generation by NAD(P)H oxidase, and by vasular endothelial growth factor. The activity of NAD(P)H oxidase is required for leukostasis to occur in the diabetic retina) [Chen 2007b]; medicine (rosuvastatin reduces systolic blood pressure in spontaneously hypertensive rats but does not change plasma lipid levels. Rosuvastatin treatment in spontaneously hypertensive rats significantly decreases reactive oxygen species levels , NAD(P)H activity in retinal ganglion cells, and increases retinal plasmalogen content in spontaneously hypertensive rats, but does not modify the electroretinogram response) [Sicard 2007]
Application in Rattus norvegicus: medicine (diabetes-induced translocation of protein kinase C, specifically PKC-alpha to renal membranes is associated with increased NADPH-dependent superoxide production. In both diabetic animals and in advanced glycation end products-treated mesangial cells, blockade of NADPH oxidase or PKC-alpha attenuates cytosolic superoxide and protein kinase C activation and increases vascular endothelial growth factor) [Thallas-Bonke 2008]; medicine (chronic administration of agents that induce hypertension can also produce changes in the subcellular localization in subunit p47phox in dorsomedial nucleus tractus solitarius neurons. Systemic hypertension may produce alterations in the trafficking of proteins associated with superoxide production in central autonomic neurons. Administration of angiotensin over 7 days, which produces elevated systemic blood pressure, is associated with a redistribution of p47phox immunolabeling away from intracellular organelles in the distal dendritic compartment, and toward non-vesicular targets in less distal, intermediate areas of dorsomedial nucleus tractus solitarius neurons. Chronic administration of phenylephrine, which produces increases in systolic blood pressure, is associated with a repartitioning of p47phox immunolabeling away from intracellular organelles in distal dendritic areas, andtoward the plasma membrane of intermediate dendritic areas of dorsomedial nucleus tractus solitarius neurons) [Glass 2007]; medicine ((pro)renin receptor is constitutively expressed in renal glomeruli and tubules. Expression of the receptor is upregulated in diabetes via enhancement of angiotensin subtype 1 receptor-NADPH oxidase activity) [Siragy 2008]; medicine (treatment of animals by oral administration of isoobtusilactone A for two weeks does not result in significant difference between control animals and treated animals with respect to the body weight gain, the body weight ratio of liver, spleen and kidney, haematological and clinical chemistry parameters) [Chen 2007c]; medicine (microinjection of lipopolysaccharide bilaterally into the rostral ventrolateral medulla induces progressive hypotension, bradycardia, and reduction in sympathetic vasomotor outflow. This is accompanied by an increase in superoxide anion production for 60-240 min, alongside phosphorylation of subunits p47phox or p67phox, upregulation of gp91phox or p47phox protein, and increase in Rac-1 or NADPH oxidase activity during 60-120 min, and a depression of mitochondrial respiratory enzyme activity during 120-240 min. Inhibition of NADPH oxidase or knockdown of the gp91phox or p47phox gene blunts the early phase of 60-150 min, coenzyme Q10 or mitochondrial KATP channel inhibitor antagonizes the delayed phase of 120-240 min of lipopolysaccharide-nduced increase in superoxide anion production in rostral ventrolateral medulla and cardiovascular depression) [Sheh 2007]
Application in Rattus norvegicus: medicine (glucose-mediated down-regulation of protein kinase G-I expression in vascular smooth muscle cells occurs through protein kinase C-dependent activation of NAD(P)H oxidase derived superoxide production, contributing to diabetes-associated vessel dysfunctions) [Liu 2007b]; medicine (on a high-salt diet of 4% NaC1, male and obese rats have significantly higher mean arterial blood pressure relative to female and lean rats and reduced renal cortical nitric oxide synthase activity. Lean female rats have the highest outer medullary protein levels of several NADPH oxidase subunits, including gp91phox, p47phox, and p67phox, however, renal NADPH activity is not increased in lean females, but is significantly increased in obese rats of both sexes) [Riazi 2007]; medicine (aortas of transgenic rats harboring the mouse renin transgene exhibit greater NADPH oxidase activity, reactive oxygen species levels, C-reactive protein, tumor necrosis factor-alpha expression, apoptosis, and wall thickness, which are significantly attenuated by in vivo treatment with angiotensin type 1 receptor blockade by valsartan or the superoxide dismutase/catalase mimetic tempol) [Wei 2007]; medicine (intrarenal infusions of angiotensin II both in vitro and in vivo increase renal vascular resistance, and alpha2-adrenoceptor agonist UK14,304 enhances this response. The interaction between angiotensin II and UK14,304 is blocked by inhibitors of NAD(P)H oxidase) [Jackson 2008]; medicine (the morphinan analog, sinomenine inhibits NAD(P)H oxidase cytosolic subunit p47phox translocation to the cell membrane and thus reduces lipopolysaccharide-induced extracellular reactive oxygen species production. Sinomenine protects neuron-glial cell cultures at both micro- and sub-picomolar concentrations against dopaminergic neuron death, but not protection is seen at nanomolar concentrations) [Qian 2007]; medicine (after addition of thrombin to cell culture, expression of NADPH oxidase subunits p47phox and p67phox occurs, accompanied by up-regulation in the expression of cytosolic enzyme components Rac 1 and p67phox, and the translocation of cytosolic subunits p47phox and p67phox to the membrane. Thrombin-induced reactive oxygen species production, protein oxidation, and loss of cultured hippocampal neurons are partially attenuated by NADPH oxidase inhibition and/or by several antioxidants) [Park 2008]; medicine (incubation of microglial cultures in the presence of fibrillar amyloid beta1-42 induces the assembly and the activation of NADPH oxidase, and triggers the production of superoxide anion-derived reactive oxygen species. Pretreatment of microglia with melatonin dosedependently prevents the activation of NADPH oxidase and decreases the production of reactive oxygen species. Melatonin inhibits the phosphorylation of the p47phox subunit of NADPH oxidase via a PI3K/Akt-dependent signalling pathway, blocks the translocation of p47phox and p67phox subunit to the membrane, down-regulates the binding of p47phox to gp91phox, and impairs the assembly of NADPH oxidase) [Zhou 2008]
Application in Rattus norvegicus: medicine (treatment with peptidyl inhibitor gp91ds-tat reduces proliferation and migration of cultured microvascular endothelial cells) [Hachisuka 2008]; medicine (apocynin reduces avascularity and apoptosis in the oxygen-indunced retinopathy model. The antioxidant properties of N-acetylcysteine are not effective in reducing intravitreous neovasicularization or avascular retina) [Saito 2007]; medicine (as NAD(P)H oxidase activation may have dual actions in diabetes, selective targeting of the deleterious effects of sustained NAD(P)H oxidase activation, such as eNOS uncoupling, mitochondrial dysfunction, and impaired antioxidant gene expression, may prove beneficial in the treatment of diabetes) [Gao 2009]
Names used in Rattus norvegicus: NOX3 [Banfi 2004b]; superoxide-generating NADPH oxidase [Banfi 2004b]; NADPH oxidase [El-Benna 2010, Gao 2009, Winiarska 2011, Morgan 2009, Zhang 2009c, Gupte 2010, De Blasio 2017, Matsumoto 2014, Cooney 2014]; NOX [El-Benna 2010, Gupte 2010]; p47phox (NAD(P)H oxidase subunit) [Pan 2009]; Duox1 (isoform) [Gao 2009]; Duox2 (isoform) [Gao 2009]; NOX1 (isoform) [Gao 2009]; Nox2 (isoform) [Gao 2009, De Blasio 2017, Cooney 2014]; NOX3 (isoform) [Gao 2009, Cooney 2014]; Nox4 (isoform) [Gao 2009, De Blasio 2017, Cooney 2014]; NOX5 (isoform) [Gao 2009]; p47phox (NAD(P)H oxidase cytosolic subunit) [Morgan 2009]; NAPDH oxidase [Feillet-Coudray 2009]; Nox2 [Zhang 2009b, Zhang 2009c]; Nox4 [Zhang 2009b]; NAD(P)H oxidase [Gaete 2012]; NADPHox [Gaete 2012]; p47phox (isoform) [De Blasio 2017]; NOX1 (catalytic subunit) [Matsumoto 2014]

Protein in Sus scrofa: studied in [Umeki 1994b, De Deken 2000, Leseney 1999, Dupuy 1991, Dupuy 1986, Nakamura 1987, Ohayon 1994, Carvalho 1996, Gorin 1997, Chen 2007a, Kahles 2007]; DUOX2 (Q8HZK2) [Dupuy 1999]; isoform Duox2 [El Hassani 2005]; isoforms Duox1, Duox2, stable transfection in HEK293 and Chinese hamster ovary cells. Enzymes demonstrate a functional NADPH/Ca2+-dependent H2O2-generating activity. Human Duox2 is only half as active as its porcine counterpart [Ameziane-El-Hassani 2005]
Natural substrates and products in Sus scrofa: NADPH + O2 -> NADP+ + O2- [Umeki 1994b]; NAD(P)H + H+ + O2 -> NAD(P)+ + H2O2 (production of hydrogen peroxide in thyroid gland that is required for thyroid hormone synthesis) [De Deken 2000, Dupuy 1999, Leseney 1999, Dupuy 1991, Dupuy 1986, Nakamura 1987, Ohayon 1994, Carvalho 1996, Gorin 1997]
Substrates and products in Sus scrofa: NAD(P)H + H+ + O2 -> NAD(P)+ + H2O2 [De Deken 2000, Dupuy 1999, Leseney 1999, Dupuy 1991, Dupuy 1986, Nakamura 1987, Ohayon 1994, Carvalho 1996, Gorin 1997]; NADH + H+ + O2 -> NAD+ + H2O2 [Leseney 1999]
Cofactors in Sus scrofa: FAD [Umeki 1994b, De Deken 2000, Leseney 1999]; FAD (flavoprotein) [Dupuy 1999]; NADPH (binding site) [Dupuy 1999]; NADPH [Leseney 1999]
Metals and ions in Sus scrofa: Ca2+ (required for full activity) [De Deken 2000, Dupuy 1999, Dupuy 1986, Nakamura 1987]; Ca2+ (regulates enzyme activity) [De Deken 2000, Dupuy 1999, Leseney 1999, Dupuy 1991, Dupuy 1986, Nakamura 1987, Ohayon 1994, Carvalho 1996, Gorin 1997]; Cd2+ (can replace for Ca2+) [Dupuy 1986]; Mg2+ has no effect [Dupuy 1986, Nakamura 1987]; Zn2+ (can replace for Ca2+) [Dupuy 1986]; Ba2+ (very low activity) [Nakamura 1987]; Ca2+ (half maximal activity with 0.0001 mM Ca2+) [Nakamura 1987]; Cd2+ (inhibitory) [Nakamura 1987]; Sr2+ (can replace for Ca2+) [Nakamura 1987]; Zn2+ (inhibitory) [Nakamura 1987]; Ca2+ (a Ca2+/NADPH-dependent H2O2 generating system is associated with isoform Duox2 protein expression) [El Hassani 2005]; Ca2+ [Ameziane-El-Hassani 2005]
Activators (+) in Sus scrofa: upregulated by agents activationg cAMP pathway [De Deken 2000, Carvalho 1996]; phosphate [Leseney 1999]; thyrotropin [Leseney 1999]; 2,6-dichlorophenolindophenol [Nakamura 1987]; ATP (2fold activation) [Nakamura 1987]; cytochrome c [Nakamura 1987]; menadione [Nakamura 1987]; 8-bromo-cAMP (can replace for thyrotropin) [Carvalho 1996]; forskolin (can replace thyrotropin) [Carvalho 1996]; thyrotropin (almost no activity in cells grown without) [Carvalho 1996]
Inhibitors (-) in Sus scrofa: DTNB [Dupuy 1986]; EGTA (almost complete inhibition at 0.5 mM) [Dupuy 1986]; N-ethylmaleimide (weak inhibition) [Dupuy 1986]; p-hydroxymercuribenzoate [Dupuy 1986, Ohayon 1994]; Cd2+ [Nakamura 1987]; Mn2+ [Nakamura 1987]; inhibition by addition of hexokinase and glucose to remove ATP [Nakamura 1987]; p-chloromercuribenzoate [Nakamura 1987]; sodium deoxycholate (no activity at 5 mg/ml) [Nakamura 1987]; Triton X-100 (no activity at 2 mg/ml) [Nakamura 1987]; Zn2+ [Nakamura 1987]; 2-bromohexadecanal (irreversible) [Ohayon 1994]; 2-iodohexadecanal (irreversible) [Ohayon 1994]; 2-iodoicosanal (weak inhibition) [Ohayon 1994]; 2-iodooctanal (irreversible) [Ohayon 1994]; dodecanal (reversible) [Ohayon 1994]; hexadecanal (reversible) [Ohayon 1994]; non-iodinated lipid aldehydes inhibit depending on their chain length, maximum inhibition with dodecanal and tridecanal, no inhibition with octanal [Ohayon 1994]; N-ethylmaleimide [Ohayon 1994]; sulfosuccinimidyl-3-(4-hydroxyphenyl) propionate [Ohayon 1994]; tridecanal (reversible) [Ohayon 1994]; alpha-chymotrypsin (desensitization of activity to Ca2+) [Gorin 1997]; Phenylarsine oxide (partial inactivation and desensitization of activity to Ca2+, effect is completely reversed by addition of 2,3-dimercaptopropanol) [Gorin 1997]; apocynin (significantly attenuates hypoxia/reoxygenation-induced reactive oxygen species formation in porcine coronary artery endothelial cells and suppresses the hypoxia/reoxygenation-induced endothelial spheroid sprouting) [Chen 2007a]; diphenyleneiodonium (significantly attenuates hypoxia/reoxygenation-induced reactive oxygen species formation in porcine coronary artery endothelial cells and suppresses the hypoxia/reoxygenation-induced endothelial spheroid sprouting) [Chen 2007a]
Ki in Sus scrofa: 0.0002 mM for p-chloromercuribenzoate [Nakamura 1987]; 0.003 mM for Phenylarsine oxide (3 nmol/mg protein) [Gorin 1997]
KM in Sus scrofa: 0.01 mM for NADPH (pH 7.4, 30°C, 1.5 mM Ca2+) [Leseney 1999]; 0.2 mM for NADH (pH 7.4, 30°C, 1.5 mM Ca2+) [Leseney 1999]; 0.023 mM for NADPH (pH 7, 37°C, 1.1 mM Ca2+) [Nakamura 1987]; 0.015 mM for NADPH (pH 7.2, 30°C, 1.5 mM Ca2+) [Carvalho 1996]
Specific activity in Sus scrofa: 0.002 µmol/min/mg (pH 7.4, 30°C, 1.5 mM Ca2+, saturating concentration of NADPH) [Leseney 1999]; 0.0007 µmol/min/mg (pH 7., 37°C, 1.1 mM Ca2+) [Nakamura 1987]
Localisation in Sus scrofa: membrane [Umeki 1994b]; apical plasma membrane [De Deken 2000, Dupuy 1999, Dupuy 1991, Dupuy 1986, Nakamura 1987, Ohayon 1994, Gorin 1997]; endoplasmic reticulum (partially glycosylated isoform Duox2) [Ameziane-El-Hassani 2005]
Source tissue in Sus scrofa: thyroid gland [De Deken 2000, Dupuy 1999, Leseney 1999, Dupuy 1991, Dupuy 1986, Nakamura 1987, Ohayon 1994, Carvalho 1996, Gorin 1997]; cecum (high expression) [El Hassani 2005]; colon (sigmoidal colon, high expression) [El Hassani 2005]; expression of isoform Duox2 in all tissues of the digestive tract examined. Enzyme is located at the apical membrane of the enterocytes in the brush border [El Hassani 2005]; thyroid gland (isoform Duox2, strong expression) [El Hassani 2005]; artery (porcine coronary artery endothelial cell, PCAEC. Exposure of cells to hypoxia for 2 h followed by 1 h of reoxygenation significantly increases reactive oxygen species formation. Pretreatment with the NADPH oxidase inhibitors, diphenyleneiodonium and apocynin , significantly attenuates hypoxia/reoxygenation-induced reactive oxygen species formation. Exposure of PCAECs to hypoxia/reoxygenation causes a significant increase in serine-threonine kinase Akt and ERK1/2 activation. Exposure of PCAEC spheroids to hypoxia/reoxygenation significantly increases endothelial spheroid sprouting, whereas pharmacological inhibition of NADPH oxidase or genetic deletion of the NADPH oxidase subunit, p47phox (p47phox/), significantly suppresses these changes) [Chen 2007a]; brain [Kahles 2007]
Molecular weight in Sus scrofa: 177000 Da (calculated from DNA sequence) [De Deken 2000]; 180000 Da (SDS-PAGE) [De Deken 2000]; 138000 Da (calculated from cDNA sequence) [Dupuy 1999]; 180000 Da (SDS-PAGE, two minor bands at 150000 and 130000 Da) [Dupuy 1999]
pH optimum in Sus scrofa: 6-8 [Dupuy 1986]
Stability in Sus scrofa: CHAPS is the best detergent for solubilization of enzyme, preserves native properties of enzyme [Dupuy 1986]
Storage in Sus scrofa: -80°C, after quick freezing in liquid nitrogen [Dupuy 1991]
Cloning in Sus scrofa: cloning of full length cDNA [Dupuy 1999]
Purification in Sus scrofa: partial [Nakamura 1987]
Application in Sus scrofa: medicine (exposure of porcine coronary artery endothelial cells, PCAECs, to hypoxia for 2 h followed by 1 h of reoxygenation significantly increases reactive oxygen species formation. Pretreatment with the NADPH oxidase inhibitors, diphenyleneiodonium and apocynin, significantly attenuates hypoxia/reoxygenation-induced reactive oxygen species formation. Exposure of PCAECs to hypoxia/reoxygenation causes a significant increase in serine-threonine kinase Akt and ERK1/2 activation. Exposure of PCAEC spheroids to hypoxia/reoxygenation significantly increases endothelial spheroid sprouting and vessel outgrowth, whereas pharmacological inhibition of NADPH oxidase or genetic deletion of the NADPH oxidase subunit p47phox significantly suppresses these changes) [Chen 2007a]; medicine (in brain capillary endothelial cells, hypoxia/reoxygenation induces translocation of the NAD(P)H oxidase activator Rac-1 to the membrane. Inhibition of Rac-1 prevents the ischemia/reperfusion-induced blood-brain barrier disruption. Activation of NAD(P)H oxidase promotes cerebral reactive oxygen species formation, which then leads to Rho kinase-mediated endothelial cell contraction and disruption of the blood-brain barrier) [Kahles 2007]

References:
[Umeki 1994b] Umeki, S. Mechanisms for the activation/electron transfer of neutrophil NADPH-oxidase complex and molecular pathology of chronic granulomatous disease (1994), Ann. Hematol., 68, 267-277.
[De Deken 2000] De Deken, X.; Wang, D.; Many, M.C.; Costagliola, S.; Libert, F.; Vassart, G.; Dumont, J.E.; Miot, F. Cloning of two human thyroid cDNAs encoding new members of the NADPH oxidase family (2000), J. Biol. Chem., 275, 23227-23233.
[Dupuy 1999] Dupuy, C.; Ohayon, R.; Valent, A.; Noel-Hudson, M.S.; Deme, D.; Virion, A. Purification of a novel flavoprotein involved in the thyroid NADPH oxidase. Cloning of the porcine and human cDNAs (1999), J. Biol. Chem., 274, 37265-37269.
[Leseney 1999] Leseney, A.M.; Deme, D.; Legue, O.; Ohayon, R.; Chanson, P.; Sales, J.P.; Pires de Carvalho, D.; Dupuy, C.; Virion, A. Biochemical characterization of a Ca2+/NAD(P)H-dependent H2O2 generator in human thyroid tissue (1999), Biochimie, 81, 373-380.
[Dupuy 1991] Dupuy, C.; Virion, A.; Ohayon, R.; Kaniewski, J.; Deme, D.; Pommier, J. Mechanism of hydrogen peroxide formation catalyzed by NADPH oxidase in thyroid plasma membrane (1991), J. Biol. Chem., 266, 3739-3743.
[Dupuy 1986] Dupuy, C.; Virion, A.; Hammou, N.A.; Kaniewski, J.; Deme, D.; Pommier, J. Solubilization and characteristics of the thyroid NADPH-dependent hydrogen peroxide generating system (1986), Biochem. Biophys. Res. Commun., 141, 839-846.
[Nakamura 1987] Nakamura, Y.; Ogihara, S.; Ohtaki, S. Activation by ATP of calcium-dependent NADPH-oxidase generating hydrogen peroxide in thyroid plasma membranes (1987), J. Biochem., 102, 1121-1132.
[Ohayon 1994] Ohayon, R.; Boeynaems, J.M.; Braekman, J.C.; Van den Bergen, H.; Gorin, Y.; Virion, A. Inhibition of thyroid NADPH-oxidase by 2-iodohexadecanal in a cell-free system (1994), Mol. Cell. Endocrinol., 99, 133-141.
[Carvalho 1996] Carvalho, D.P.; Dupuy, C.; Gorin, Y.; Legue, O.; Pommier, J.; Haye, B.; Virion, A. The Ca2+- and reduced nicotinamide adenine dinucleotide phosphate-dependent hydrogen peroxide generating system is induced by thyrotropin in porcine thyroid cells (1996), Endocrinology, 137, 1007-1012.
[Gorin 1997] Gorin, Y.; Leseney, A.M.; Ohayon, R.; Dupuy, C.; Pommier, J.; Virion, A.; Deme, D. Regulation of the thyroid NADPH-dependent H2O2 generator by Ca2+: studies with phenylarsine oxide in thyroid plasma membrane (1997), Biochem. J., 321, 383-388.
[Banfi 2004b] Banfi, B.; Malgrange, B.; Knisz, J.; Steger, K.; Dubois-Dauphin, M.; Krause, K.H. NOX3, a superoxide-generating NADPH oxidase of the inner ear (2004), J. Biol. Chem., 279, 46065-46072.
[El Hassani 2005] El Hassani, R.A.; Benfares, N.; Caillou, B.; Talbot, M.; Sabourin, J.; Belotte, V.; Morand, S.; Gnidehou, S.; Agnandji, D.; Ohayon, R.; Kaniewski, J.; Noel-Hudson, M.; Bidart, J.; Schlumberger, M.; Virion, A.; Dupuy, C. Dual oxidase2 is expressed all along the digestive tract (2005), Am. J. Physiol., 288, G933-G942.
[Cheranov 2006] Cheranov, S.Y.; Jaggar, J.H. TNF-alpha dilates cerebral arteries via NAD(P)H oxidase-dependent Ca2+ spark activation (2006), Am. J. Physiol., 290, C964-C971.
[Ameziane-El-Hassani 2005] Ameziane-El-Hassani, R.; Morand, S.; Boucher, J.L.; Frapart, Y.M.; Apostolou, D.; Agnandji, D.; Gnidehou, S.; Ohayon, R.; Noel-Hudson, M.S.; Francon, J.; Lalaoui, K.; Virion, A.; Dupuy, C. Dual oxidase-2 has an intrinsic Ca2+-dependent H2O2-generating activity (2005), J. Biol. Chem., 280, 30046-30054.
[Jekabsone 2006] Jekabsone, A.; Mander, P.K.; Tickler, A.; Sharpe, M.; Brown, G.C. Fibrillar beta-amyloid peptide Abeta1-40 activates microglial proliferation via stimulating TNF-alpha release and H2O2 derived from NADPH oxidase: a cell culture study (2006), J. Neuroinflammation, 3, 24.
[Chandramohan 2008] Chandramohan, G.; Bai, Y.; Norris, K.; Rodriguez-Iturbe, B.; Vaziri, N.D. Effects of dietary salt on intrarenal angiotensin system, NAD(P)H oxidase, COX-2, MCP-1 and PAI-1 expressions and NF-kappaB activity in salt-sensitive and -resistant rat kidneys (2008), Am. J. Nephrol., 28, 158-167.
[Benter 2008] Benter, I.F.; Yousif, M.H.; Dhaunsi, G.S.; Kaur, J.; Chappell, M.C.; Diz, D.I. Angiotensin-(1-7) prevents activation of NADPH oxidase and renal vascular dysfunction in diabetic hypertensive rats (2008), Am. J. Nephrol., 28, 25-33.
[Orosz 2007] Orosz, Z.; Csiszar, A.; Labinskyy, N.; Smith, K.; Kaminski, P.M.; Ferdinandy, P.; Wolin, M.S.; Rivera, A.; Ungvari, Z. Cigarette smoke-induced proinflammatory alterations in the endothelial phenotype: role of NAD(P)H oxidase activation (2007), Am. J. Physiol. Heart Circ. Physiol., 292, H130-H139.
[Chen 2007a] Chen, J.X.; Zeng, H.; Tuo, Q.H.; Yu, H.; Meyrick, B.; Aschner, J.L. NADPH oxidase modulates myocardial Akt, ERK1/2 activation, and angiogenesis after hypoxia-reoxygenation (2007), Am. J. Physiol. Heart Circ. Physiol., 292, H1664-H1674.
[Chen 2007b] Chen, P.; Guo, A.M.; Edwards, P.A.; Trick, G.; Scicli, A.G. Role of NADPH oxidase and ANG II in diabetes-induced retinal leukostasis (2007), Am. J. Physiol. Regul. Integr. Comp. Physiol., 293, R1619-R1629.
[Sicard 2007] Sicard, P.; Acar, N.; Gregoire, S.; Lauzier, B.; Bron, A.M.; Creuzot-Garcher, C.; Bretillon, L.; Vergely, C.; Rochette, L. Influence of rosuvastatin on the NAD(P)H oxidase activity in the retina and electroretinographic response of spontaneously hypertensive rats (2007), Br. J. Pharmacol., 151, 979-986.
[Thallas-Bonke 2008] Thallas-Bonke, V.; Thorpe, S.R.; Coughlan, M.T.; Fukami, K.; Yap, F.Y.; Sourris, K.C.; Penfold, S.A.; Bach, L.A.; Cooper, M.E.; Forbes, J.M. Inhibition of NADPH oxidase prevents advanced glycation end product-mediated damage in diabetic nephropathy through a protein kinase C-alpha-dependent pathway (2008), Diabetes, 57, 460-469.
[Glass 2007] Glass, M.J.; Chan, J.; Frys, K.A.; Oselkin, M.; Tarsitano, M.J.; Iadecola, C.; Pickel, V.M. Changes in the subcellular distribution of NADPH oxidase subunit p47phox in dendrites of rat dorsomedial nucleus tractus solitarius neurons in response to chronic administration of hypertensive agents (2007), Exp. Neurol., 205, 383-395.
[Siragy 2008] Siragy, H.M.; Huang, J. Renal (pro)renin receptor upregulation in diabetic rats through enhanced angiotensin AT1 receptor and NADPH oxidase activity (2008), Exp. Physiol., 93, 709-714.
[Chen 2007c] Chen, C.Y.; Liu, T.Z.; Chen, C.H.; Wu, C.C.; Cheng, J.T.; Yiin, S.J.; Shih, M.K.; Wu, M.J.; Chern, C.L. Isoobtusilactone A-induced apoptosis in human hepatoma Hep G2 cells is mediated via increased NADPH oxidase-derived reactive oxygen species (ROS) production and the mitochondria-associated apoptotic mechanisms (2007), Food Chem. Toxicol., 45, 1268-1276.
[Sheh 2007] Sheh, Y.L.; Hsu, C.; Chan, S.H.; Chan, J.Y. NADPH oxidase- and mitochondrion-derived superoxide at rostral ventrolateral medulla in endotoxin-induced cardiovascular depression (2007), Free Radic. Biol. Med., 42, 1610-1623.
[Liu 2007b] Liu, S.; Ma, X.; Gong, M.; Shi, L.; Lincoln, T.; Wang, S. Glucose down-regulation of cGMP-dependent protein kinase I expression in vascular smooth muscle cells involves NAD(P)H oxidase-derived reactive oxygen species (2007), Free Radic. Biol. Med., 42, 852-863.
[Riazi 2007] Riazi, S.; Madala-Halagappa, V.K.; Dantas, A.P.; Hu, X.; Ecelbarger, C.A. Sex differences in renal nitric oxide synthase, NAD(P)H oxidase, and blood pressure in obese Zucker rats (2007), Gend. Med., 4, 214-229.
[Wei 2007] Wei, Y.; Whaley-Connell, A.T.; Chen, K.; Habibi, J.; Uptergrove, G.M.; Clark, S.E.; Stump, C.S.; Ferrario, C.M.; Sowers, J.R. NADPH oxidase contributes to vascular inflammation, insulin resistance, and remodeling in the transgenic (mRen2) rat (2007), Hypertension, 50, 384-391.
[Cao 2007] Cao, X.; Dai, X.; Parker, L.M.; Kreulen, D.L. Differential regulation of NADPH oxidase in sympathetic and sensory ganglia in deoxycorticosterone acetate salt hypertension (2007), Hypertension, 50, 663-671.
[Jackson 2008] Jackson, E.K.; Gillespie, D.G.; Zhu, C.; Ren, J.; Zacharia, L.C.; Mi, Z. Alpha2-adrenoceptors enhance angiotensin II-induced renal vasoconstriction: role for NADPH oxidase and RhoA (2008), Hypertension, 51, 719-726.
[Qian 2007] Qian, L.; Xu, Z.; Zhang, W.; Wilson, B.; Hong, J.S.; Flood, P.M. Sinomenine, a natural dextrorotatory morphinan analog, is anti-inflammatory and neuroprotective through inhibition of microglial NADPH oxidase (2007), J. Neuroinflammation, 4, 23.
[Park 2008] Park, K.W.; Jin, B.K. Thrombin-induced oxidative stress contributes to the death of hippocampal neurons: role of neuronal NADPH oxidase (2008), J. Neurosci. Res., 86, 1053-1063.
[Zhou 2008] Zhou, J.; Zhang, S.; Zhao, X.; Wei, T. Melatonin impairs NADPH oxidase assembly and decreases superoxide anion production in microglia exposed to amyloid-beta(1-42) (2008), J. Pineal Res., 45, 157-165.
[Hachisuka 2008] Hachisuka, H.; Dusting, G.J.; Abberton, K.M.; Morrison, W.A.; Jiang, F. Role of NADPH oxidase in tissue growth in a tissue engineering chamber in rats (2008), J. Tissue Eng. Regen. Med., 2, 430-435.
[Saito 2007] Saito, Y.; Geisen, P.; Uppal, A.; Hartnett, M.E. Inhibition of NAD(P)H oxidase reduces apoptosis and avascular retina in an animal model of retinopathy of prematurity (2007), Mol. Vis., 13, 840-853.
[Kahles 2007] Kahles, T.; Luedike, P.; Endres, M.; Galla, H.J.; Steinmetz, H.; Busse, R.; Neumann-Haefelin, T.; Brandes, R.P. NADPH oxidase plays a central role in blood-brain barrier damage in experimental stroke (2007), Stroke, 38, 3000-3006.
[El-Benna 2010] El-Benna, J.; Dang, P.M.; Perianin, A. Peptide-based inhibitors of the phagocyte NADPH oxidase (2010), Biochem. Pharmacol., 80, 778-785.
[Pan 2009] Pan, Q.; Yang, X.H.; Cheng, Y.X. Angiotensin II stimulates MCP-1 production in rat glomerular endothelial cells via NAD(P)H oxidase-dependent nuclear factor-kappa B signaling (2009), Braz. J. Med. Biol. Res., 42, 531-536.
[Gao 2009] Gao, L.; Mann, G.E. Vascular NAD(P)H oxidase activation in diabetes: a double-edged sword in redox signalling (2009), Cardiovasc. Res., 82, 9-20.
[Winiarska 2011] Winiarska, K.; Grabowski, M.; Rogacki, M.K. Inhibition of renal gluconeogenesis contributes to hypoglycaemic action of NADPH oxidase inhibitor, apocynin (2011), Chem. Biol. Interact., 189, 119-126.
[Morgan 2009] Morgan, D.; Rebelato, E.; Abdulkader, F.; Graciano, M.F.; Oliveira-Emilio, H.R.; Hirata, A.E.; Rocha, M.S.; Bordin, S.; Curi, R.; Carpinelli, A.R. Association of NAD(P)H oxidase with glucose-induced insulin secretion by pancreatic beta-cells (2009), Endocrinology, 150, 2197-2201.
[Feillet-Coudray 2009] Feillet-Coudray, C.; Sutra, T.; Fouret, G.; Ramos, J.; Wrutniak-Cabello, C.; Cabello, G.; Cristol, J.P.; Coudray, C. Oxidative stress in rats fed a high-fat high-sucrose diet and preventive effect of polyphenols: Involvement of mitochondrial and NAD(P)H oxidase systems (2009), Free Radic. Biol. Med., 46, 624-632.
[Zhang 2009b] Zhang, R.; Harding, P.; Garvin, J.L.; Juncos, R.; Peterson, E.; Juncos, L.A.; Liu, R. Isoforms and functions of NAD(P)H oxidase at the macula densa (2009), Hypertension, 53, 556-563.
[Zhang 2009c] Zhang, Q.G.; Raz, L.; Wang, R.; Han, D.; De Sevilla, L.; Yang, F.; Vadlamudi, R.K.; Brann, D.W. Estrogen attenuates ischemic oxidative damage via an estrogen receptor alpha-mediated inhibition of NADPH oxidase activation (2009), J. Neurosci., 29, 13823-13836.
[Gupte 2010] Gupte, S.; Labinskyy, N.; Gupte, R.; Csiszar, A.; Ungvari, Z.; Edwards, J.G. Role of NAD(P)H oxidase in superoxide generation and endothelial dysfunction in Goto-Kakizaki (GK) rats as a model of nonobese NIDDM (2010), PLoS ONE, 5, e11800.
[Gaete 2012] Gaete, P.S.; Lillo, M.A.; Ardiles, N.M.; Perez, F.R.; Figueroa, X.F. Ca2+-activated K+ channels of small and intermediate conductance control eNOS activation through NAD(P)H oxidase (2012), Free Radic. Biol. Med., 52, 860-870.
[De Blasio 2017] De Blasio, M.J.; Ramalingam, A.; Cao, A.H.; Prakoso, D.; Ye, J.M.; Pickering, R.; Watson, A.M.D.; de Haan, J.B.; Kaye, D.M.; Ritchie, R.H. The superoxide dismutase mimetic tempol blunts diabetes-induced upregulation of NADPH oxidase and endoplasmic reticulum stress in a rat model of diabetic nephropathy (2017), Eur. J. Pharmacol., 807, 12-20 .
[Matsumoto 2014] Matsumoto, M.; Katsuyama, M.; Iwata, K.; Ibi, M.; Zhang, J.; Zhu, K.; Nauseef, W.M.; Yabe-Nishimura, C. Characterization of N-glycosylation sites on the extracellular domain of NOX1/NADPH oxidase (2014), Free Radic. Biol. Med., 68, 196-204 .
[Cooney 2014] Cooney, S.J.; Zhao, Y.; Byrnes, K.R. Characterization of the expression and inflammatory activity of NADPH oxidase after spinal cord injury (2014), Free Radic. Res., 48, 929-939 .